MNXR174364: beta-N-acetylgalactosaminidase

Reaction: N-acetyl-D-galactosamine (MNXM1105933) + RH (MNXM681118) = beta-Acetylgalactosaminides (MNXM738514) + H2O (WATER)
Not balanced or not checked.
EC numbers: 3.2.1.53 (beta-N-acetylgalactosaminidase)

The same reaction in each source database:
- ModelSEED rxn17971 (beta-N-acetylgalactosaminidase; 3.2.1.53-RXN.c; N-acetyl-beta-D-galactosaminidase; N-acetyl-beta-galactosaminidase; N-acetylgalactosaminidase; beta-D-N-acetylgalactosaminidase; beta-N-acetyl-D-galactosaminide N-acetylgalactosaminohydrolase; beta-acetylgalactosaminidase): H2O + beta-Acetylgalactosaminides = N-acetyl-D-galactosamine + RH
